Selenocysteinyl-tRNA(Sec) biosynthesis in Nitratidesulfovibrio vulgaris (strain DSM 19637 / Miyazaki F) (Desulfovibrio vulgaris)

Class: Aminoacyl-tRNA biosynthesis

Sub-pathway: L-seryl-tRNA(Sec) from L-serine and tRNA(Sec)
Step 1 of 1: Serine--tRNA ligase, gene serS (DvMF_2224), UniProt B8DQP8, EC 6.1.1.11
  tRNA(Ser) + L-serine + ATP = L-seryl-tRNA(Ser) + AMP + diphosphate + H(+) [RHEA:12292]
  tRNA(Sec) + L-serine + ATP = L-seryl-tRNA(Sec) + AMP + diphosphate + H(+) [RHEA:42580]
  Location: Cytoplasm
  Function: Catalyzes the attachment of serine to tRNA(Ser). Is also able to aminoacylate tRNA(Sec) with serine, to form the misacylated tRNA L-seryl-tRNA(Sec), which will be further converted into selenocysteinyl-tRNA(Sec).
  Evidence for the pathway: by sequence model
